# Kaposi sarcoma-associated herpesvirus infection - Homo sapiens (human)
KEGG pathway hsa05167
Organism: Homo sapiens (human) (Eukaryotes > Animals > Mammals > Primates)
Class: Human Diseases > Infectious disease: viral

Kaposi sarcoma-associated herpesvirus (KSHV), also known as human herpesvirus 8 (HHV-8), is the most recently identified human tumor virus, and is associated with the pathogenesis of Kaposi's sarcoma (KS), primary effusion lymphoma (PEL), and Multicentric Castleman's disease (MCD). Like all other herpesviruses, KSHV displays two modes of life cycle, latency and lytic replication, which are characterized by the patterns of viral gene expression. Genes expressed in latency (LANA, v-cyclin, v-FLIP, Kaposins A, B and C and viral miRNAs) are mainly thought to facilitate the establishment of life long latency in its host and survival against the host innate, and adaptive immune surveillance mechanisms. Among the viral proteins shown to be expressed during lytic replication are potent signaling molecules such as vGPCR, vIL6, vIRFs, vCCLs, K1 and K15, which have been implicated experimentally in the angiogenic and inflammatory phenotype observed in KS lesions. Several of these latent viral and lytic proteins are known to transform host cells, linking KSHV with the development of severe human malignancies.

[Interactions and regulation]
* TLR3 activates TICAM1.
* TICAM1 activates TRAF3.
* TRAF3 activates the complex of TBK1 + IKBKE.
* The complex of TBK1 + IKBKE activates IRF7 and IRF3 by phosphorylation.
* IRF7 indirectly activates IRF7 and the complex of IRF7 + IRF3.
* IRF7 induces expression of IFNA1 group (IFNA1, IFNA2, IFNA4, IFNA5, IFNA6, IFNA7, IFNA8, IFNA10, IFNA13, IFNA14, IFNA16, IFNA17, IFNA21).
* The complex of IRF7 + IRF3 activates CREBBP/EP300.
* CREBBP/EP300 induces expression of IFNB1.
* IRF3 indirectly activates IRF3.
* IRF3 activates CREBBP/EP300.
* IFNA2 group (IFNA1, IFNA2, IFNA4, IFNA5, IFNA6, IFNA7, IFNA8, IFNA10, IFNA13, IFNA14, IFNA16, IFNA17, IFNA21, IFNB1) activates IFNAR1/IFNAR2.
* IFNAR1/IFNAR2 activates JAK1 and TYK2.
* JAK1 activates the complex of STAT2 + STAT1.
* The complex of STAT2 + STAT1 binds IRF9.
* IRF9 induces expression of IRF7 and EIF2AK2.
* TYK2 activates the complex of STAT2 + STAT1.
* FAS activates FADD.
* FADD activates CASP8.
* CASP8 activates BID.
* BID activates BAX and BAK1.
* BAK1 indirectly activates CYCS.
* CYCS indirectly activates BAX.
* CYCS activates CASP9.
* CASP9 activates CASP3.
* MAPK14 group (MAPK14, MAPK11, MAPK13, MAPK12) binds MAP2K6 and MAPKAPK2.
* MAPKAPK2 inhibits ZFP36 by phosphorylation.
* ZFP36 indirectly activates IL6 and CSF2.
* MAP2K6 binds MAPKAPK2.
* MAPK14 group activates MAPKAPK2 by phosphorylation.
* TNFRSF1A activates TRADD.
* TRADD activates TRAF2.
* TRAF2 activates CHUK/IKBKB/IKBKG.
* CHUK/IKBKB/IKBKG phosphorylates NFKBIA.
* NFKB1/RELA dissociates from NFKBIA.
* The complex of ATG14 + PIK3C3 + BECN2/BECN1 activates MAP1LC3C group (MAP1LC3C, MAP1LC3B2, MAP1LC3B, MAP1LC3A).
* ATG3 activates MAP1LC3C group.
* TP53 induces expression of CDKN1A.
* CDKN1A inhibits CDK4/CDK6.
* CDK4/CDK6 phosphorylates RB1.
* RB1 dissociates from E2F1/E2F2/E2F3.
* GNB5 group (GNB5, GNB1, GNB2, GNB3, GNG3, GNG4, GNG5, GNG7, GNG10, GNG11, GNGT1, GNGT2, GNG13, GNG2, GNG12, GNB4, GNG8) activates PIK3R6/PIK3R5/PIK3CG and HRAS/KRAS/NRAS.
* HRAS/KRAS/NRAS activates RAF1.
* RAF1 activates MAP2K1/MAP2K2 by phosphorylation.
* MAP2K1/MAP2K2 activates MAPK1/MAPK3 by phosphorylation.
* MAPK1/MAPK3 activates HIF1A and FOS/JUN by phosphorylation.
* HIF1A induces expression of VEGFA, CXCL1/CXCL2/CXCL3 and FGF2.
* FOS/JUN induces expression of PDGFB, VEGFA, ANGPT2, CXCL1/CXCL2/CXCL3 and FGF2.
* PIK3R6/PIK3R5/PIK3CG indirectly activates PREX1.
* PREX1 activates RAC1.
* RAC1 indirectly activates MAPK8/MAPK9/MAPK10.
* MAPK8/MAPK9/MAPK10 activates NFKB1/RELA.
* NFKB1/RELA induces expression of IL6, CXCL8, CXCL1/CXCL2/CXCL3 and FGF2.
* SYK activates HRAS/KRAS/NRAS, PIK3CA group (PIK3CA, PIK3CB, PIK3CD, PIK3R1, PIK3R2, PIK3R3) and PLCG2.
* PIK3CA group activates Phosphatidylinositol-3,4,5-trisphosphate.
* Phosphatidylinositol-3,4,5-trisphosphate activates AKT3/AKT1/AKT2.
* AKT3/AKT1/AKT2 indirectly activates MTOR.
* AKT3/AKT1/AKT2 activates CHUK/IKBKB/IKBKG by phosphorylation.
* NFKBIA dissociates from NFKB1/RELA.
* PLCG2 activates D-myo-Inositol 1,4,5-trisphosphate and Diacylglycerol.
* D-myo-Inositol 1,4,5-trisphosphate activates ITPR1/ITPR2/ITPR3.
* ITPR1/ITPR2/ITPR3 activates Calcium cation.
* Calcium cation activates CALML6 group (CALML6, CALML5, CALM1, CALM2, CALM3, CALML3, CALML4).
* CALML6 group binds PPP3CA group (PPP3CA, PPP3CB, PPP3CC, PPP3R1, PPP3R2).
* PPP3CA group activates NFATC1 group (NFATC1, NFATC2, NFATC3, NFATC4) by dephosphorylation.
* NFATC1 group induces expression of RCAN1, CXCL1/CXCL2/CXCL3 and FGF2.
* PLCG1 activates D-myo-Inositol 1,4,5-trisphosphate and Diacylglycerol.
* MAP2K7/MAP2K4 activates MAPK8/MAPK9/MAPK10.
* MAPK8/MAPK9/MAPK10 activates FOS/JUN by phosphorylation.
* IL6ST activates JAK2.
* JAK2 activates STAT3.
* GSK3B inhibits CTNNB1 by phosphorylation.
* CTNNB1 activates LEF1 group (LEF1, TCF7, TCF7L2, TCF7L1).
* LEF1 group induces expression of JUN, CREB1, CCND1 and MYC.

[Genes]
* AKT3 (10000): AKT serine/threonine kinase 3 [K04456; EC 2.7.11.1]
* MICA (100507436): MHC class I polypeptide-related sequence A [K07985]
* CDK4 (1019): cyclin dependent kinase 4 [K02089; EC 2.7.11.22]
* CDK6 (1021): cyclin dependent kinase 6 [K02091; EC 2.7.11.22]
* CDKN1A (1026): cyclin dependent kinase inhibitor 1A [K06625]
* IRF9 (10379): interferon regulatory factor 9 [K04693]
* GNB5 (10681): G protein subunit beta 5 [K04539]
* P3R3URF-PIK3R3 (110117499): P3R3URF-PIK3R3 readthrough [K02649]
* CHUK (1147): component of inhibitor of nuclear factor kappa B kinase complex [K04467; EC 2.7.11.10]
* CCR1 (1230): C-C motif chemokine receptor 1 [K04176]
* CCR3 (1232): C-C motif chemokine receptor 3 [K04178]
* CCR4 (1233): C-C motif chemokine receptor 4 [K04179]
* CCR5 (1234): C-C motif chemokine receptor 5 [K04180]
* CCR8 (1237): C-C motif chemokine receptor 8 [K04183]
* CD200R1 (131450): CD200 receptor 1 [K21668]
* CREB1 (1385): cAMP responsive element binding protein 1 [K05870]
* CREBBP (1387): CREB binding lysine acetyltransferase [K04498; EC 2.3.1.48]
* MAPK14 (1432): mitogen-activated protein kinase 14 [K04441; EC 2.7.11.24]
* CSF2 (1437): colony stimulating factor 2 [K05427]
* PIK3R6 (146850): phosphoinositide-3-kinase regulatory subunit 6 [K21290]
* TICAM1 (148022): TIR domain containing adaptor molecule 1 [K05842]
* CTNNB1 (1499): catenin beta 1 [K02105]
* CALML6 (163688): calmodulin like 6 [K02183]
* RCAN1 (1827): regulator of calcineurin 1 [K17901]
* E2F1 (1869): E2F transcription factor 1 [K06620, K17454]
* E2F2 (1870): E2F transcription factor 2 [K09389]
* E2F3 (1871): E2F transcription factor 3 [K06620]
* EP300 (2033): EP300 lysine acetyltransferase [K04498; EC 2.3.1.48]
* AKT1 (207): AKT serine/threonine kinase 1 [K04456; EC 2.7.11.1]
* AKT2 (208): AKT serine/threonine kinase 2 [K04456; EC 2.7.11.1]
* FGF2 (2247): fibroblast growth factor 2 [K18497]
* ATG14 (22863): autophagy related 14 [K17889]
* FOS (2353): Fos proto-oncogene, AP-1 transcription factor subunit [K04379]
* PIK3R5 (23533): phosphoinositide-3-kinase regulatory subunit 5 [K02649, K21290]
* MTOR (2475): mechanistic target of rapamycin kinase [K07203; EC 2.7.11.1]
* GNB1 (2782): G protein subunit beta 1 [K04536]
* GNB2 (2783): G protein subunit beta 2 [K04537]
* GNB3 (2784): G protein subunit beta 3 [K07825]
* GNG3 (2785): G protein subunit gamma 3 [K04540]
* GNG4 (2786): G protein subunit gamma 4 [K04541]
* GNG5 (2787): G protein subunit gamma 5 [K04542]
* GNG7 (2788): G protein subunit gamma 7 [K04543]
* GNG10 (2790): G protein subunit gamma 10 [K04545]
* GNG11 (2791): G protein subunit gamma 11 [K04546]
* GNGT1 (2792): G protein subunit gamma transducin 1 [K04548]
* GNGT2 (2793): G protein subunit gamma transducin 2 [K04549]
* ANGPT2 (285): angiopoietin 2 [K05466]
* TBK1 (29110): TANK binding kinase 1 [K05410; EC 2.7.11.10]
* CXCL1 (2919): C-X-C motif chemokine ligand 1 [K05505]
* CXCL2 (2920): C-X-C motif chemokine ligand 2 [K05505]
* CXCL3 (2921): C-X-C motif chemokine ligand 3 [K05505]
* GSK3B (2932): glycogen synthase kinase 3 beta [K03083; EC 2.7.11.26]
* HCK (3055): HCK proto-oncogene, Src family tyrosine kinase [K08893; EC 2.7.10.2]
* HIF1A (3091): hypoxia inducible factor 1 subunit alpha [K08268]
* HLA-A (3105): major histocompatibility complex, class I, A [K06751]
* HLA-B (3106): major histocompatibility complex, class I, B [K06751]
* HLA-C (3107): major histocompatibility complex, class I, C [K06751]
* HLA-E (3133): major histocompatibility complex, class I, E [K06751]
* HLA-F (3134): major histocompatibility complex, class I, F [K06751]
* HLA-G (3135): major histocompatibility complex, class I, G [K06751]
* HRAS (3265): HRas proto-oncogene, GTPase [K02833]
* ICAM1 (3383): intercellular adhesion molecule 1 [K06490]
* IFNA1 (3439): interferon alpha 1 [K05414]
* IFNA2 (3440): interferon alpha 2 [K05414]
* IFNA4 (3441): interferon alpha 4 [K05414]
* IFNA5 (3442): interferon alpha 5 [K05414]
* IFNA6 (3443): interferon alpha 6 [K05414]
* IFNA7 (3444): interferon alpha 7 [K05414]
* IFNA8 (3445): interferon alpha 8 [K05414]
* IFNA10 (3446): interferon alpha 10 [K05414]
* IFNA13 (3447): interferon alpha 13 [K05414]
* IFNA14 (3448): interferon alpha 14 [K05414]
* CD200R1L (344807): CD200 receptor 1 like [K21668]
* IFNA16 (3449): interferon alpha 16 [K05414]
* IFNA17 (3451): interferon alpha 17 [K05414]
* IFNA21 (3452): interferon alpha 21 [K05414]
* IFNAR1 (3454): interferon alpha and beta receptor subunit 1 [K05130]
* IFNAR2 (3455): interferon alpha and beta receptor subunit 2 [K05131]
* IFNB1 (3456): interferon beta 1 [K05415]
* IFNGR1 (3459): interferon gamma receptor 1 [K05132]
* FAS (355): Fas cell surface death receptor [K04390]
* IKBKB (3551): inhibitor of nuclear factor kappa B kinase subunit beta [K07209; EC 2.7.11.10]
* IL6 (3569): interleukin 6 [K05405]
* IL6ST (3572): interleukin 6 cytokine family signal transducer [K05060]
* CXCL8 (3576): C-X-C motif chemokine ligand 8 [K10030]
* IRF3 (3661): interferon regulatory factor 3 [K05411]
* IRF7 (3665): interferon regulatory factor 7 [K09447]
* ITPR1 (3708): inositol 1,4,5-trisphosphate receptor type 1 [K04958]
* ITPR2 (3709): inositol 1,4,5-trisphosphate receptor type 2 [K04959]
* ITPR3 (3710): inositol 1,4,5-trisphosphate receptor type 3 [K04960]
* JAK1 (3716): Janus kinase 1 [K11217; EC 2.7.10.2]
* JAK2 (3717): Janus kinase 2 [K04447; EC 2.7.10.2]
* JUN (3725): Jun proto-oncogene, AP-1 transcription factor subunit [K04448]
* KRAS (3845): KRAS proto-oncogene, GTPase [K07827]
* MAP1LC3BP1 (392288): microtubule associated protein 1 light chain 3 beta pseudogene 1 [K10435]
* LYN (4067): LYN proto-oncogene, Src family tyrosine kinase [K05854; EC 2.7.10.2]
* MICB (4277): MHC class I polypeptide-related sequence B [K07985]
* MAP1LC3C (440738): microtubule associated protein 1 light chain 3 gamma [K10435]
* BECN2 (441925): beclin 2 [K08334]
* MYC (4609): MYC proto-oncogene, bHLH transcription factor [K04377]
* NFATC1 (4772): nuclear factor of activated T cells 1 [K04446]
* NFATC2 (4773): nuclear factor of activated T cells 2 [K04446, K17332]
* NFATC3 (4775): nuclear factor of activated T cells 3 [K04446, K17333]
* NFATC4 (4776): nuclear factor of activated T cells 4 [K04446, K17334]
* NFKB1 (4790): nuclear factor kappa B subunit 1 [K02580]
* NFKBIA (4792): NFKB inhibitor alpha [K04734]
* NRAS (4893): NRAS proto-oncogene, GTPase [K07828]
* LEF1 (51176): lymphoid enhancer binding factor 1 [K04492]
* PDGFB (5155): platelet derived growth factor subunit B [K17386]
* GNG13 (51764): G protein subunit gamma 13 [K04547]
* CALML5 (51806): calmodulin like 5 [K02183]
* PIK3C3 (5289): phosphatidylinositol 3-kinase catalytic subunit type 3 [K00914; EC 2.7.1.137]
* PIK3CA (5290): phosphatidylinositol-4,5-bisphosphate 3-kinase catalytic subunit alpha [K00922; EC 2.7.1.153]
* PIK3CB (5291): phosphatidylinositol-4,5-bisphosphate 3-kinase catalytic subunit beta [K00922; EC 2.7.1.153]
* PIK3CD (5293): phosphatidylinositol-4,5-bisphosphate 3-kinase catalytic subunit delta [K00922; EC 2.7.1.153]
* PIK3CG (5294): phosphatidylinositol-4,5-bisphosphate 3-kinase catalytic subunit gamma [K00922, K21289; EC 2.7.1.153, 2.7.1.153]
* PIK3R1 (5295): phosphoinositide-3-kinase regulatory subunit 1 [K02649]
* PIK3R2 (5296): phosphoinositide-3-kinase regulatory subunit 2 [K02649]
* PLCG1 (5335): phospholipase C gamma 1 [K01116; EC 3.1.4.11]
* PLCG2 (5336): phospholipase C gamma 2 [K05859; EC 3.1.4.11]
* CYCS (54205): cytochrome c, somatic [K08738]
* GNG2 (54331): G protein subunit gamma 2 [K07826]
* PPP3CA (5530): protein phosphatase 3 catalytic subunit alpha [K04348; EC 3.1.3.16]
* PPP3CB (5532): protein phosphatase 3 catalytic subunit beta [K04348; EC 3.1.3.16]
* PPP3CC (5533): protein phosphatase 3 catalytic subunit gamma [K04348; EC 3.1.3.16]
* PPP3R1 (5534): protein phosphatase 3 regulatory subunit B, alpha [K06268]
* PPP3R2 (5535): protein phosphatase 3 regulatory subunit B, beta [K06268]
* MAPK1 (5594): mitogen-activated protein kinase 1 [K04371; EC 2.7.11.24]
* MAPK3 (5595): mitogen-activated protein kinase 3 [K04371; EC 2.7.11.24]
* GNG12 (55970): G protein subunit gamma 12 [K04347]
* MAPK8 (5599): mitogen-activated protein kinase 8 [K04440; EC 2.7.11.24]
* MAPK11 (5600): mitogen-activated protein kinase 11 [K04441; EC 2.7.11.24]
* MAPK9 (5601): mitogen-activated protein kinase 9 [K04440; EC 2.7.11.24]
* MAPK10 (5602): mitogen-activated protein kinase 10 [K04440; EC 2.7.11.24]
* MAPK13 (5603): mitogen-activated protein kinase 13 [K04441; EC 2.7.11.24]
* MAP2K1 (5604): mitogen-activated protein kinase kinase 1 [K04368; EC 2.7.12.2]
* MAP2K2 (5605): mitogen-activated protein kinase kinase 2 [K04369; EC 2.7.12.2]
* MAP2K6 (5608): mitogen-activated protein kinase kinase 6 [K04433; EC 2.7.12.2]
* MAP2K7 (5609): mitogen-activated protein kinase kinase 7 [K04431; EC 2.7.12.2]
* EIF2AK2 (5610): eukaryotic translation initiation factor 2 alpha kinase 2 [K16195; EC 2.7.11.1]
* PTGS2 (5743): prostaglandin-endoperoxide synthase 2 [K11987; EC 1.14.99.1]
* PREX1 (57580): phosphatidylinositol-3,4,5-trisphosphate dependent Rac exchange factor 1 [K12365]
* BAK1 (578): BCL2 antagonist/killer 1 [K14021]
* BAX (581): BCL2 associated X, apoptosis regulator [K02159]
* RAC1 (5879): Rac family small GTPase 1 [K04392]
* RAF1 (5894): Raf-1 proto-oncogene, serine/threonine kinase [K04366; EC 2.7.11.1]
* RB1 (5925): RB transcriptional corepressor 1 [K06618]
* GNB4 (59345): G protein subunit beta 4 [K04538]
* CCND1 (595): cyclin D1 [K04503]
* RELA (5970): RELA proto-oncogene, NF-kB subunit [K04735]
* RPS27A (6233): ribosomal protein S27a [K02977]
* MAPK12 (6300): mitogen-activated protein kinase 12 [K04441; EC 2.7.11.24]
* BID (637): BH3 interacting domain death agonist [K04726]
* MAP2K4 (6416): mitogen-activated protein kinase kinase 4 [K04430; EC 2.7.12.2]
* MAP1LC3B2 (643246): microtubule associated protein 1 light chain 3 beta 2 [K10435]
* ATG3 (64422): autophagy related 3 [K08343]
* SRC (6714): SRC proto-oncogene, non-receptor tyrosine kinase [K05704; EC 2.7.10.2]
* STAT1 (6772): signal transducer and activator of transcription 1 [K11220]
* STAT2 (6773): signal transducer and activator of transcription 2 [K11221]
* STAT3 (6774): signal transducer and activator of transcription 3 [K04692]
* SYK (6850): spleen associated tyrosine kinase [K05855; EC 2.7.10.2]
* TCF7 (6932): transcription factor 7 [K02620]
* TCF7L2 (6934): transcription factor 7 like 2 [K04491]
* TLR3 (7098): toll like receptor 3 [K05401]
* TNFRSF1A (7132): TNF receptor superfamily member 1A [K03158]
* TP53 (7157): tumor protein p53 [K04451]
* C3 (718): complement C3 [K03990]
* TRAF2 (7186): TNF receptor associated factor 2 [K03173; EC 2.3.2.27]
* TRAF3 (7187): TNF receptor associated factor 3 [K03174]
* TYK2 (7297): tyrosine kinase 2 [K11219; EC 2.7.10.2]
* UBA52 (7311): ubiquitin A-52 residue ribosomal protein fusion product 1 [K02927]
* UBB (7314): ubiquitin B [K08770]
* UBC (7316): ubiquitin C [K08770]
* VEGFA (7422): vascular endothelial growth factor A [K05448]
* ZFP36 (7538): ZFP36 ring finger protein [K15308]
* CALM1 (801): calmodulin 1 [K02183]
* CALM2 (805): calmodulin 2 [K02183]
* CALM3 (808): calmodulin 3 [K02183]
* CALML3 (810): calmodulin like 3 [K02183]
* MAP1LC3B (81631): microtubule associated protein 1 light chain 3 beta [K10435]
* TCF7L1 (83439): transcription factor 7 like 1 [K04490]
* CASP3 (836): caspase 3 [K02187; EC 3.4.22.56]
* CASP8 (841): caspase 8 [K04398; EC 3.4.22.61]
* CASP9 (842): caspase 9 [K04399; EC 3.4.22.62]
* MAP1LC3A (84557): microtubule associated protein 1 light chain 3 alpha [K10435]
* PIK3R3 (8503): phosphoinositide-3-kinase regulatory subunit 3 [K02649]
* IKBKG (8517): inhibitor of nuclear factor kappa B kinase regulatory subunit gamma [K07210]
* BECN1 (8678): beclin 1 [K08334]
* TRADD (8717): TNFRSF1A associated via death domain [K03171]
* FADD (8772): Fas associated via death domain [K02373]
* CALML4 (91860): calmodulin like 4 [K02183]
* MAPKAPK2 (9261): MAPK activated protein kinase 2 [K04443; EC 2.7.11.1]
* CD86 (942): CD86 molecule [K05413]
* GNG8 (94235): G protein subunit gamma 8 [K04544]
* IKBKE (9641): inhibitor of nuclear factor kappa B kinase subunit epsilon [K07211; EC 2.7.11.10]
* CLEC2B (9976): C-type lectin domain family 2 member B [K10071]

[Compounds on the reference map, across all species]
Calcium cation; Diacylglycerol; Phosphatidylethanolamine; D-myo-Inositol 1,4,5-trisphosphate; Phosphatidylinositol-3,4,5-trisphosphate

[Network elements]
* KSHV vGPCR to GNB/G-ERK signaling pathway (N00157): vGPCR -> GNB/G
* KSHV vGPCR to GNB/G-PI3K-AKT signaling pathway (N00158): vGPCR -> GNB/G
* KSHV K1 to PI3K signaling pathway (N00159): K1 -> PI3K
* KSHV K1 to RAS-ERK signaling pathway (N00160): K1 -> RAS
* KSHV vIRF1/2 to TLR3-IRF3 signaling pathway (N00161): (IRF1,IRF2,K8) -| IRF3
* KSHV vIRF3 to TLR3-IRF7 signaling pathway (N00162): vIRF3 -| IRF7
* KSHV KIE1/2 to TLR3-IRF7 signaling pathway (N00163): (KIE1,KIE2) -| IRF7
* KSHV vBCL2 to crosstalk between extrinsic and intrinsic apoptotic pathways (N00164): vBCL2 -| (BAX,BAK1)
* KSHV vIAP to crosstalk between extrinsic and intrinsic apoptotic pathways (N00165): vIAP -| CASP3
* KSHV vFLIP to crosstalk between extrinsic and intrinsic apoptotic pathways (N00166): vFLIP -| CASP8P3
* KSHV vIRF1/3 to p21-cell cycle G1/S (N00167): (vIRF1,vIRF3) -| TP53
* KSHV vCyclin to cell cycle G1/S (N00168): vCyclin -> CDK4/6 -> RB1 // E2F
* KSHV LANA to p21-cell cycle G1/S (N00169): LANA -| TP53
* KSHV LANA to cell cycle G1/S (N00170): LANA -> RB1 // E2F
* KSHV vFLIP to NFKB signaling pathway (N00171): vFLIP -> IKK -> NFKBIA -> NFKB
* KSHV K15 to PLCG-calcineurin signaling pathway (N00172): K15 -> PLCG1
* KSHV K15 to TNF-NFKB signaling pathway (N00173): K15 -> TRAF2 -> TAK1 -> IKK -> NFKBIA -> NFKB
* KSHV vFLIP to TNF-NFKB signaling pathway (N00174): vFLIP -> TRAF2 -> IKK -> NFKBIA -> NFKB
* KSHV LANA to Wnt signaling pathway (N00175): LANA -| GSK3B -| CTNNB1 -> TCF/LEF => CCND1
* KSHV vFLIP to autophagy-vesicle elongation (N00176): vFLIP -| ATG3
* KSHV vBCL2 to autophagy-vesicle nucleation (N00177): vBCL2 -| (BECN1+PIK3C3+ATG14)
* KSHV vGPCR to GNB/G-PI3K-JNK signaling pathway (N00178): vGPCR -> GNB/G
* KSHV K1 to PI3K-NFKB signaling pathway (N00179): K1 -> PI3K
* KSHV K1 to PLCG-calcineurin signaling pathway (N00180): K1 -> PLCG2
* KSHV vIL-6 to Jak-STAT signaling pathway (N00181): vIL6 -> IL6ST -> JAK2 -> STAT3
* KSHV MIR1/2 to antigen processing and presentation by MHC class I molecules (N00184): (MIR1,MIR2) -| MHCI
* KSHV MIR2 to cell surface molecule-endocytosis (N00185): MIR2 -| (ICAM1,CD86,MICA,MICB,CLEC2B,IFNGR1)
* KSHV Kaposin B to p38 signaling pathway (N00187): MAPK14 -> (MK2+K12) -| TTP
* KSHV K15 to JNK signaling pathway (N00189): K15 -> MKK4/7
* KSHV vCCL2 to CCR signaling pathway (N00212): vCCL2 -| (CCR1,CCR5)
* KSHV Kaposin to alternative pathway of complement cascade (N00213): KCP -| C4b
* KSHV vIRF2 to IFN signaling pathway (N00261): vIRF2 -| (STAT1+STAT2+IRF9)
* KSHV vCCL1/2/3 to CCR signaling pathway (N00462): (vCCL1,vCCL2,vCCL3) -> (CCR3,CCR4,CCR8)
* KSHV Kaposin to classical/Lectin pathway of complement cascade, C4b breakdown (N01527): C4b -- (CFI+KCP) -> C4d
* KSHV Kaposin to alternative pathway of complement cascade, C3b breakdown (N01528): C3b -- (CFI+KCP) -> iC3b -- (CFI+KCP) -> C3dg

[Diseases]
* Kaposi sarcoma (H00041)

[Drugs]
* Interferon alfa-2b (USAN)

[Related pathways]
* MAPK signaling pathway; NF-kappa B signaling pathway; Cell cycle; p53 signaling pathway; Autophagy - animal; Endocytosis; PI3K-Akt signaling pathway; Apoptosis; Wnt signaling pathway; Complement and coagulation cascades; Toll-like receptor signaling pathway; JAK-STAT signaling pathway; Natural killer cell mediated cytotoxicity; TNF signaling pathway

[References]
* Lee HR et al. Modulation of Immune System by Kaposi's Sarcoma-Associated Herpesvirus: Lessons from Viral Evasion Strategies. Front Microbiol 3:44 (2012) doi:10.3389/fmicb.2012.00044
* Liang C et al. Immune evasion in Kaposi's sarcoma-associated herpes virus associated oncogenesis. Semin Cancer Biol 18:423-36 (2008) doi:10.1016/j.semcancer.2008.09.003
* Cai Q et al. Molecular biology of Kaposi's sarcoma-associated herpesvirus and related oncogenesis. Adv Virus Res 78:87-142 (2010) doi:10.1016/B978-0-12-385032-4.00003-3
* Rezaee SA et al. Kaposi's sarcoma-associated herpesvirus immune modulation: an overview. J Gen Virol 87:1781-804 (2006) doi:10.1099/vir.0.81919-0
* Areste C and Blackbourn DJ. Modulation of the immune system by Kaposi's sarcoma-associated herpesvirus. Trends Microbiol 17:119-29 (2009) doi:10.1016/j.tim.2008.12.001
* Mark L et al. Kaposi's sarcoma-associated herpes virus complement control protein: KCP--complement inhibition and more. Mol Immunol 44:11-22 (2007) doi:10.1016/j.molimm.2006.06.018
* Weber KS et al. Selective recruitment of Th2-type cells and evasion from a cytotoxic immune response mediated by viral macrophage inhibitory protein-II.
* Stine JT et al. KSHV-encoded CC chemokine vMIP-III is a CCR4 agonist, stimulates angiogenesis, and selectively chemoattracts TH2 cells. Blood 95:1151-7 (2000)
* Schulz TF and Cesarman E. Kaposi Sarcoma-associated Herpesvirus: mechanisms of oncogenesis. Curr Opin Virol 14:116-28 (2015) doi:10.1016/j.coviro.2015.08.016
* Endres MJ et al. The Kaposi's sarcoma-related herpesvirus (KSHV)-encoded chemokine vMIP-I is a specific agonist for the CC chemokine receptor (CCR)8. J Exp Med 189:1993-8 (1999) doi:10.1084/jem.189.12.1993
* Choi YB and Nicholas J. Autocrine and paracrine promotion of cell survival and virus replication by human herpesvirus 8 chemokines. J Virol 82:6501-13 (2008) doi:10.1128/JVI.02396-07
* McCormick C and Ganem D. The kaposin B protein of KSHV activates the p38/MK2 pathway and stabilizes cytokine mRNAs. Science 307:739-41 (2005) doi:10.1126/science.1105779
* Wang HW and Boshoff C. Linking Kaposi virus to cancer-associated cytokines. Trends Mol Med 11:309-12 (2005) doi:10.1016/j.molmed.2005.06.002
* Jarviluoma A and Ojala PM. Cell signaling pathways engaged by KSHV. Biochim Biophys Acta 1766:140-58 (2006) doi:10.1016/j.bbcan.2006.05.001
* Wang HW et al. Characterization of an anti-apoptotic glycoprotein encoded by Kaposi's sarcoma-associated herpesvirus which resembles a spliced variant of human survivin. EMBO J 21:2602-15 (2002) doi:10.1093/emboj/21.11.2602
* Djerbi M et al. The inhibitor of death receptor signaling, FLICE-inhibitory protein defines a new class of tumor progression factors. J Exp Med 190:1025-32 (1999) doi:10.1084/jem.190.7.1025
* Chaudhary PM et al. Modulation of the NF-kappa B pathway by virally encoded death effector domains-containing proteins. Oncogene 18:5738-46 (1999) doi:10.1038/sj.onc.1202976
* Field N et al. KSHV vFLIP binds to IKK-gamma to activate IKK. J Cell Sci 116:3721-8 (2003) doi:10.1242/jcs.00691
* Mesri EA et al. Kaposi's sarcoma and its associated herpesvirus. Nat Rev Cancer 10:707-19 (2010) doi:10.1038/nrc2888
* Ishido S et al. Downregulation of major histocompatibility complex class I molecules by Kaposi's sarcoma-associated herpesvirus K3 and K5 proteins. J Virol 74:5300-9 (2000) doi:10.1128/JVI.74.11.5300-5309.2000
* Li Q et al. Downregulation of gamma interferon receptor 1 by Kaposi's sarcoma-associated herpesvirus K3 and K5. J Virol 81:2117-27 (2007) doi:10.1128/JVI.01961-06
* Thomas M et al. Down-regulation of NKG2D and NKp80 ligands by Kaposi's sarcoma-associated herpesvirus K5 protects against NK cell cytotoxicity. Proc Natl Acad Sci U S A 105:1656-61 (2008) doi:10.1073/pnas.0707883105
* Coscoy L and Ganem D. A viral protein that selectively downregulates ICAM-1 and B7-2 and modulates T cell costimulation. J Clin Invest 107:1599-606 (2001) doi:10.1172/JCI12432
* Pratt ZL and Sugden B. How human tumor viruses make use of autophagy. Cells 1:617-30 (2012) doi:10.3390/cells1030617
* Schulz TF and Moore PS. Kaposi's sarcoma-associated herpesvirus: a new human tumor virus, but how? Trends Microbiol 7:196-200 (1999) doi:10.1016/S0966-842X(99)01495-X
* Moore PS and Chang Y. Antiviral activity of tumor-suppressor pathways: clues from molecular piracy by KSHV. Trends Genet 14:144-50 (1998) PMID:9594662
* Verma SC and Robertson ES. Molecular biology and pathogenesis of Kaposi sarcoma-associated herpesvirus. FEMS Microbiol Lett 222:155-63 (2003) doi:10.1016/S0378-1097(03)00261-1
* Jenner RG and Boshoff C. The molecular pathology of Kaposi's sarcoma-associated herpesvirus. Biochim Biophys Acta 1602:1-22 (2002) doi:10.1016/S0304-419X(01)00040-3
* Foster-Cuevas M et al. Human herpesvirus 8 K14 protein mimics CD200 in down-regulating macrophage activation through CD200 receptor. J Virol 78:7667-76 (2004) doi:10.1128/JVI.78.14.7667-7676.2004
* Sodhi A et al. The Kaposi's sarcoma-associated herpes virus G protein-coupled receptor up-regulates vascular endothelial growth factor expression and secretion through mitogen-activated protein kinase and p38 pathways acting on hypoxia-inducible factor 1alpha. Cancer Res 60:4873-80 (2000)
* Abere B and Schulz TF. KSHV non-structural membrane proteins involved in the activation of intracellular signaling pathways and the pathogenesis of Kaposi's sarcoma. Curr Opin Virol 20:11-19 (2016) doi:10.1016/j.coviro.2016.07.008
* Sodhi A et al. Viral hijacking of G-protein-coupled-receptor signalling networks. Nat Rev Mol Cell Biol 5:998-1012 (2004) doi:10.1038/nrm1529
* Montaner S. Akt/TSC/mTOR activation by the KSHV G protein-coupled receptor: emerging insights into the molecular oncogenesis and treatment of Kaposi's sarcoma. Cell Cycle 6:438-43 (2007) doi:10.4161/cc.6.4.3843
* Bala K et al. Kaposi's sarcoma herpesvirus K15 protein contributes to virus-induced angiogenesis by recruiting PLCgamma1 and activating NFAT1-dependent RCAN1 expression. PLoS Pathog 8:e1002927 (2012) doi:10.1371/journal.ppat.1002927
* Lagunoff M et al. Deregulated signal transduction by the K1 gene product of Kaposi's sarcoma-associated herpesvirus. Proc Natl Acad Sci U S A 96:5704-9 (1999) doi:10.1073/pnas.96.10.5704
* Sousa-Squiavinato AC et al. Biology and oncogenicity of the Kaposi sarcoma herpesvirus K1 protein. Rev Med Virol 25:273-85 (2015) doi:10.1002/rmv.1843
* Havemeier A et al. Activation of NF-kappaB by the Kaposi's sarcoma-associated herpesvirus K15 protein involves recruitment of the NF-kappaB-inducing kinase, IkappaB kinases, and phosphorylation of p65. J Virol 88:13161-72 (2014) doi:10.1128/JVI.01766-14
* Brinkmann MM et al. Modulation of host gene expression by the K15 protein of Kaposi's sarcoma-associated herpesvirus. J Virol 81:42-58 (2007) doi:10.1128/JVI.00648-06
* Wang L et al. Immortalization of primary endothelial cells by the K1 protein of Kaposi's sarcoma-associated herpesvirus. Cancer Res 66:3658-66 (2006) doi:10.1158/0008-5472.CAN-05-3680
* Morris VA et al. The KSHV viral IL-6 homolog is sufficient to induce blood to lymphatic endothelial cell differentiation. Virology 428:112-20 (2012) doi:10.1016/j.virol.2012.03.013
* Purushothaman P et al. Molecular biology of KSHV lytic reactivation. Viruses 7:116-53 (2015) doi:10.3390/v7010116
* Fujimuro M and Hayward SD. Manipulation of glycogen-synthase kinase-3 activity in KSHV-associated cancers. J Mol Med (Berl) 82:223-31 (2004) doi:10.1007/s00109-003-0519-7
* Purushothaman P et al. KSHV Genome Replication and Maintenance. Front Microbiol 7:54 (2016) doi:10.3389/fmicb.2016.00054
